Increased, Interleukin-6 production
Key event 1933, AOP-Wiki

Level of organisation: Cellular

Part of:
- Aryl hydrocarbon receptor activation leading to lung cancer through IL-6 toxicity pathway (AOP 416, as key event)